tannic acid
Ctenopharyngodon idella, Comparative Toxicogenomics Database, MeSH C000726650

Interactions in context:
- tannic acid inhibits the reaction [bisphenol A results in increased expression of IL1B mRNA] (PMID 38246267)
- tannic acid inhibits the reaction [bisphenol A results in increased expression of IL1B protein] (PMID 38246267)
- tannic acid inhibits the reaction [bisphenol A results in increased expression of NLRP3 mRNA] (PMID 38246267)
- tannic acid inhibits the reaction [bisphenol A results in increased expression of NLRP3 protein] (PMID 38246267)
- tannic acid inhibits the reaction [bisphenol A results in decreased expression of PIK3C3 mRNA] (PMID 38246267)
- tannic acid inhibits the reaction [bisphenol A results in decreased expression of PIK3C3 protein] (PMID 38246267)
- tannic acid inhibits the reaction [bisphenol A results in increased expression of PTENB mRNA] (PMID 38246267)
- tannic acid inhibits the reaction [bisphenol A results in increased expression of PTENB protein] (PMID 38246267)

Effects on cell and tissue processes:
- tannic acid inhibits the reaction [bisphenol A results in decreased antioxidant activity], in Liver, Hepatocytes, Cell Line (PMID 38246267)
- tannic acid inhibits the reaction [bisphenol A results in increased negative regulation of catalase activity], in Liver, Hepatocytes, Cell Line (PMID 38246267)
- tannic acid inhibits the reaction [bisphenol A results in increased negative regulation of cell population proliferation], in Liver, Hepatocytes, Cell Line (PMID 38246267)
- tannic acid inhibits the reaction [bisphenol A results in increased negative regulation of glutathione biosynthetic process], in Liver, Hepatocytes, Cell Line (PMID 38246267)
- tannic acid inhibits the reaction [bisphenol A results in increased negative regulation of superoxide dismutase activity], in Liver, Hepatocytes, Cell Line (PMID 38246267)
- tannic acid inhibits the reaction [bisphenol A results in increased positive regulation of hydrogen peroxide biosynthetic process], in Liver, Hepatocytes, Cell Line (PMID 38246267)
- tannic acid inhibits the reaction [bisphenol A results in increased positive regulation of pyroptosis], in Liver, Hepatocytes, Cell Line (PMID 38246267)
- tannic acid inhibits the reaction [bisphenol A results in increased positive regulation of reactive oxygen species biosynthetic process], in Liver, Hepatocytes, Cell Line (PMID 38246267)
